Neural crest and melanoma formation enabled by sox10 Drer
GO-CAM causal activity model. Organism: Danio rerio.

Activities:
1. activity of sox10 [PMID 34099848]
   is causally upstream of or within neural crest formation [PMID 34099848]

Gene products: sox10